RHEA:62156: dTTP + dTMP = 2 dTDP

Left side:
- dTTP [dTTP(4−)]: CHEBI:37568; formula C10H13N2O14P3, charge -4; SMILES Cc1cn([C@H]2C[C@H](O)[C@@H](COP(=O)([O-])OP(=O)([O-])OP(=O)([O-])[O-])O2)c(=O)[nH]c1=O
- dTMP [dTMP(2−)]: CHEBI:63528; formula C10H13N2O8P, charge -2; SMILES Cc1cn([C@H]2C[C@H](O)[C@@H](COP(=O)([O-])[O-])O2)c(=O)[nH]c1=O
Right side:
- 2 x dTDP [dTDP(3−)]: CHEBI:58369; formula C10H13N2O11P2, charge -3; SMILES Cc1cn([C@H]2C[C@H](O)[C@@H](COP(=O)([O-])OP(=O)([O-])[O-])O2)c(=O)[nH]c1=O
Reaction SMILES (left to right): CC1=CN([C@H]2C[C@H](O)[C@@H](COP(=O)([O-])OP(=O)([O-])OP(=O)([O-])[O-])O2)C(=O)NC1=O.CC1=CN([C@H]2C[C@H](O)[C@@H](COP(=O)([O-])[O-])O2)C(=O)NC1=O>>CC1=CN([C@H]2C[C@H](O)[C@@H](COP(=O)([O-])OP(=O)([O-])[O-])O2)C(=O)NC1=O.CC1=CN([C@H]2C[C@H](O)[C@@H](COP(=O)([O-])OP(=O)([O-])[O-])O2)C(=O)NC1=O
Status: approved, chemically balanced.
Specific form of: a 2'-deoxyribonucleoside 5'-phosphate + dTTP = a 2'-deoxyribonucleoside 5'-diphosphate + dTDP (RHEA:62132)

Enzymes curated in Swiss-Prot (1 proteins, 1 organisms):
- Escherichia phage T7 (Bacteriophage T7): 1.7, Nucleotide kinase gp1.7 (P03781; physiological direction left-to-right; experimental; PMID:20497505)

Literature: PMID:20497505
